Protein: rgf1
Species: Schizosaccharomyces pombe
Database: Gene Ontology annotations (PomBase)
Regulator gene: SPCC645.07, RhoGEF family guanine nucleotide exchange factor Rgf1

Targets (1):
- rho1 (SPAC1F7.04), Rho family GTPase Rho1: target of guanyl-nucleotide exchange factor activity, genetic interaction, PMID 16324155; target of guanyl-nucleotide exchange factor activity, experiment, during or as part of regulation of cell wall (1->3)-beta-D-glucan biosynthetic process, PMID 16421249; target of guanyl-nucleotide exchange factor activity, experiment, during or as part of mitotic interphase, regulation of cell wall (1->3)-beta-D-glucan biosynthetic process, PMID 19189958
